# Gdpd5, glycerophosphodiester phosphodiesterase domain containing 5 (Mus musculus)

Lipid-related gene in the LIPID MAPS Proteome Database (LMP003007). Gene ID 233552. UniProt Q640M6.

Synonyms: BC024955; Gde2
Alternate names: glycerophosphodiester phosphodiesterase domain-containing protein 5; glycerophosphodiester phosphodiesterase 2
Map Location: 7 E2 7
EC Number: 3.1.-.-
Function: Promotes neurite formation. Cooperates with PRDX1 to drive postmitotic motor neuron differentiation. The glycerophosphodiester phosphodiesterase activity may be required for its role in neuronal differentiation. May contribute to the osmotic regulation of cellular glycerophosphocholine. {ECO:0000269 PubMed:17275818, ECO:0000269 PubMed:18667693}.
Induction: Up-regulated during neuronal differentiation by retinoic acid. {ECO:0000269 PubMed:17275818}.
Ptm: Intramolecular disulfide bond between Cys-25 and Cys-571 is reduced by PRDX1. {ECO:0000250}.
Similarity: Belongs to the glycerophosphoryl diester phosphodiesterase family. {ECO:0000305}.
Similarity: Contains 1 GP-PDE domain. {ECO:0000305}.
Subcellular Location: Endomembrane system {ECO:0000305}; Multi- pass membrane protein {ECO:0000305}. Cytoplasm, perinuclear region. Cell projection, growth cone. Note=In a punctate perinuclear pattern.
Subunit: Interacts with PRDX1; forms a mixed-disulfide with PRDX1, leading to disrupt intramolecular disulfide bond between Cys-25 and Cys-571. {ECO:0000250}.
Tissue Specificity: Detected in brain, lung, heart, kidney and testis. {ECO:0000269 PubMed:15276213}.
GO function: glycerophosphodiester phosphodiesterase activity (IEA)
GO process: cerebral cortex neuron differentiation (IMP); glycerol metabolic process (IEA); lipid metabolic process (IEA); negative regulation of Notch signaling pathway (IMP); neuron projection development (IMP); positive regulation of neuron differentiation (IMP); regulation of timing of cell differentiation (IMP); spinal cord motor neuron differentiation (IMP)
GO component: cell projection (IEA); cytoplasm (IEA); integral component of membrane (IEA); membrane (IDA)
Domains: Glycerophosphoryl diester phosphodiesterase; PLC-like phosphodiesterase, TIM beta/alpha-barrel domain